# hsa-miR-1287-5p

Organism: Mus musculus
Source: miRTarBase
Content: experimentally tested microRNA to target interactions; genes are those of the organism named

Weak evidence from HITS-CLIP聽, PMID 24038734 (3):
- Ankrd69 (ankyrin repeat domain 69)
- Igfbp4 (insulin-like growth factor binding protein 4)
- Map1b (microtubule-associated protein 1B)
